BMP15: pathway-derived functional interactions
Reactome functional interaction network. Organism: Homo sapiens.

- BMP15 acts on and is acted on by [activation, catalysis, same complex, shared input] FAM20C.
- BMP15 is acted on by [activation] FAM20A.